A mathematical model (Saccharomyces cerevisiae)

226. phosphoribosylformylglycinamidine synthase: ATP [intracellular] + L-glutamine [intracellular] + N(2)-formyl-N(1)-(5-phospho-D-ribosyl)glycinamide [intracellular] + water [intracellular] <=> 2-formamido-N(1)-(5-phospho-D-ribosyl)acetamidine [intracellular] + ADP [intracellular] + H+ [intracellular] + L-glutamate [intracellular] + phosphate [intracellular]
   modifiers: 2-formamido-N(1)-(5-phospho-D-ribosyl)acetamidine [intracellular], ADP [intracellular], ATP [intracellular], H+ [intracellular], L-glutamate [intracellular], L-glutamine [intracellular], N(2)-formyl-N(1)-(5-phospho-D-ribosyl)glycinamide [intracellular], phosphate [intracellular], water [intracellular]
   rate = intracellular * function_226(Keq_r_0888, Vmax_r_0888, intracellular, kmp_s_0158r_0888, kmp_s_0400r_0888, kmp_s_0763_br_0888, kmp_s_0899r_0888, kmp_s_1207r_0888, kms_s_0446r_0888, kms_s_0907r_0888, kms_s_1052r_0888, kms_s_1434_br_0888, s_0158, s_0400, s_0446, s_0763_b, s_0899, s_0907, s_1052, s_1207, s_1434_b)
   with Keq_r_0888 = 0.950614, Vmax_r_0888 = 3.13818, kmp_s_0158r_0888 = 0.549, kmp_s_0400r_0888 = 1.71907, kmp_s_0763_br_0888 = 0.549, kmp_s_0899r_0888 = 0.549, kmp_s_1207r_0888 = 0.549, kms_s_0446r_0888 = 1.09208, kms_s_0907r_0888 = 0.549, kms_s_1052r_0888 = 0.549, kms_s_1434_br_0888 = 0.549
   GENE_ASSOCIATION:YGR061C
227. phosphoribosylglycinamide formyltransferase: 10-formyltetrahydrofolic acid [intracellular] + N(1)-(5-phospho-D-ribosyl)glycinamide [intracellular] <=> 5,6,7,8-tetrahydrofolic acid [intracellular] + H+ [intracellular] + N(2)-formyl-N(1)-(5-phospho-D-ribosyl)glycinamide [intracellular]
   modifiers: 10-formyltetrahydrofolic acid [intracellular], 5,6,7,8-tetrahydrofolic acid [intracellular], H+ [intracellular], N(1)-(5-phospho-D-ribosyl)glycinamide [intracellular], N(2)-formyl-N(1)-(5-phospho-D-ribosyl)glycinamide [intracellular]
   rate = intracellular * function_227(Keq_r_0889, Vmax_r_0889, intracellular, kmp_s_0309r_0889, kmp_s_0763_br_0889, kmp_s_1052r_0889, kms_s_0122r_0889, kms_s_1048r_0889, s_0122, s_0309, s_0763_b, s_1048, s_1052)
   with Keq_r_0889 = 0.6039, Vmax_r_0889 = 0.734467, kmp_s_0309r_0889 = 0.549, kmp_s_0763_br_0889 = 0.549, kmp_s_1052r_0889 = 0.549, kms_s_0122r_0889 = 0.549, kms_s_1048r_0889 = 0.549
   GENE_ASSOCIATION:YDR408C
228. phosphoribosylglycinamide synthase: 5-phospho-beta-D-ribosylamine [intracellular] + ATP [intracellular] + glycine [intracellular] <=> ADP [intracellular] + H+ [intracellular] + N(1)-(5-phospho-D-ribosyl)glycinamide [intracellular] + phosphate [intracellular]
   modifiers: 5-phospho-beta-D-ribosylamine [intracellular], ADP [intracellular], ATP [intracellular], glycine [intracellular], H+ [intracellular], N(1)-(5-phospho-D-ribosyl)glycinamide [intracellular], phosphate [intracellular]
   rate = intracellular * function_228(Keq_r_0890, Vmax_r_0890, intracellular, kmp_s_0400r_0890, kmp_s_0763_br_0890, kmp_s_1048r_0890, kmp_s_1207r_0890, kms_s_0333r_0890, kms_s_0446r_0890, kms_s_0740r_0890, s_0333, s_0400, s_0446, s_0740, s_0763_b, s_1048, s_1207)
   with Keq_r_0890 = 0.950614, Vmax_r_0890 = 1.53571, kmp_s_0400r_0890 = 1.71907, kmp_s_0763_br_0890 = 0.549, kmp_s_1048r_0890 = 0.549, kmp_s_1207r_0890 = 0.549, kms_s_0333r_0890 = 0.549, kms_s_0446r_0890 = 1.09208, kms_s_0740r_0890 = 0.549
   GENE_ASSOCIATION:YGL234W
229. phosphoribosylpyrophosphate synthetase: alpha-D-ribose 5-phosphate [intracellular] + ATP [intracellular] <=> 5-O-phosphono-alpha-D-ribofuranosyl diphosphate [intracellular] + AMP [intracellular] + H+ [intracellular]
   modifiers: 5-O-phosphono-alpha-D-ribofuranosyl diphosphate [intracellular], alpha-D-ribose 5-phosphate [intracellular], AMP [intracellular], ATP [intracellular], H+ [intracellular]
   rate = intracellular * function_229(Keq_r_0891, Vmax_r_0891, intracellular, kmp_s_0331r_0891, kmp_s_0434r_0891, kmp_s_0763_br_0891, kms_s_0427r_0891, kms_s_0446r_0891, s_0331, s_0427, s_0434, s_0446, s_0763_b)
   with Keq_r_0891 = 0.696514, Vmax_r_0891 = 2.25059, kmp_s_0331r_0891 = 0.549, kmp_s_0434r_0891 = 1.25956, kmp_s_0763_br_0891 = 0.549, kms_s_0427r_0891 = 0.549, kms_s_0446r_0891 = 1.09208
   GENE_ASSOCIATION:(YBL068W or YER099C or YHL011C or YKL181W or YOL061W)
230. prephenate dehydratase: H+ [intracellular] + prephenate(2-) [intracellular] <=> carbon dioxide [intracellular] + keto-phenylpyruvate [intracellular] + water [intracellular]
   modifiers: carbon dioxide [intracellular], H+ [intracellular], keto-phenylpyruvate [intracellular], prephenate(2-) [intracellular], water [intracellular]
   rate = intracellular * function_230(Keq_r_0911, Vmax_r_0911, intracellular, kmp_s_0470r_0911, kmp_s_0859r_0911, kmp_s_1434_br_0911, kms_s_0763_br_0911, kms_s_1258r_0911, s_0470, s_0763_b, s_0859, s_1258, s_1434_b)
   with Keq_r_0911 = 1.1, Vmax_r_0911 = 0.768347, kmp_s_0470r_0911 = 1, kmp_s_0859r_0911 = 0.549, kmp_s_1434_br_0911 = 0.549, kms_s_0763_br_0911 = 0.549, kms_s_1258r_0911 = 0.549
   GENE_ASSOCIATION:YNL316C
231. prephenate dehydrogenase (NADP): NADP(+) [intracellular] + prephenate(2-) [intracellular] <=> 3-(4-hydroxyphenyl)pyruvate [intracellular] + carbon dioxide [intracellular] + NADPH [intracellular]
   modifiers: 3-(4-hydroxyphenyl)pyruvate [intracellular], carbon dioxide [intracellular], NADP(+) [intracellular], NADPH [intracellular], prephenate(2-) [intracellular]
   rate = intracellular * function_231(Keq_r_0913, Vmax_r_0913, intracellular, kmp_s_0209r_0913, kmp_s_0470r_0913, kmp_s_1096r_0913, kms_s_1091r_0913, kms_s_1258r_0913, s_0209, s_0470, s_1091, s_1096, s_1258)
   with Keq_r_0913 = 1.1, Vmax_r_0913 = 0.648558, kmp_s_0209r_0913 = 0.549, kmp_s_0470r_0913 = 1, kmp_s_1096r_0913 = 0.549, kms_s_1091r_0913 = 0.549, kms_s_1258r_0913 = 0.549
   GENE_ASSOCIATION:YBR166C
232. pyrimidine phosphatase: 5-amino-6-(5-phosphoribitylamino)uracil [intracellular] + water [intracellular] <=> 5-amino-6-(D-ribitylamino)uracil [intracellular] + phosphate [intracellular]
   modifiers: 5-amino-6-(5-phosphoribitylamino)uracil [intracellular], 5-amino-6-(D-ribitylamino)uracil [intracellular], phosphate [intracellular], water [intracellular]
   rate = intracellular * function_232(Keq_r_0934, Vmax_r_0934, intracellular, kmp_s_0320r_0934, kmp_s_1207r_0934, kms_s_0319r_0934, kms_s_1434_br_0934, s_0319, s_0320, s_1207, s_1434_b)
   with Keq_r_0934 = 1.1, Vmax_r_0934 = 0.00385, kmp_s_0320r_0934 = 0.549, kmp_s_1207r_0934 = 0.549, kms_s_0319r_0934 = 0.549, kms_s_1434_br_0934 = 0.549
   GENE_ASSOCIATION:
233. pyrroline-5-carboxylate reductase: 1-pyrroline-5-carboxylate [intracellular] + 2 H+ [intracellular] + NADPH [intracellular] <=> L-proline [intracellular] + NADP(+) [intracellular]
   modifiers: 1-pyrroline-5-carboxylate [intracellular], H+ [intracellular], L-proline [intracellular], NADP(+) [intracellular], NADPH [intracellular]
   rate = intracellular * function_233(Keq_r_0936, Vmax_r_0936, intracellular, kmp_s_0939r_0936, kmp_s_1091r_0936, kms_s_0120r_0936, kms_s_0763_br_0936, kms_s_1096r_0936, s_0120, s_0763_b, s_0939, s_1091, s_1096)
   with Keq_r_0936 = 3.64962, Vmax_r_0936 = 0.863944, kmp_s_0939r_0936 = 0.549, kmp_s_1091r_0936 = 0.549, kms_s_0120r_0936 = 0.549, kms_s_0763_br_0936 = 0.549, kms_s_1096r_0936 = 0.549
   GENE_ASSOCIATION:YER023W
234. pyruvate carboxylase: ATP [intracellular] + bicarbonate [intracellular] + pyruvate [intracellular] <=> ADP [intracellular] + H+ [intracellular] + oxaloacetate(2-) [intracellular] + phosphate [intracellular]
   modifiers: ADP [intracellular], ATP [intracellular], bicarbonate [intracellular], H+ [intracellular], oxaloacetate(2-) [intracellular], phosphate [intracellular], pyruvate [intracellular]
   rate = intracellular * function_234(Keq_r_0937, Vmax_r_0937, intracellular, kmp_s_0400r_0937, kmp_s_0763_br_0937, kmp_s_1156r_0937, kmp_s_1207r_0937, kms_s_0446r_0937, kms_s_0458r_0937, kms_s_1277r_0937, s_0400, s_0446, s_0458, s_0763_b, s_1156, s_1207, s_1277)
   with Keq_r_0937 = 8.61335, Vmax_r_0937 = 62.2377, kmp_s_0400r_0937 = 1.71907, kmp_s_0763_br_0937 = 0.549, kmp_s_1156r_0937 = 0.549, kmp_s_1207r_0937 = 0.549, kms_s_0446r_0937 = 1.09208, kms_s_0458r_0937 = 0.549, kms_s_1277r_0937 = 0.0605905
   GENE_ASSOCIATION:(YBR218C or YGL062W)
235. pyruvate decarboxylase: H+ [intracellular] + pyruvate [intracellular] <=> acetaldehyde [intracellular] + carbon dioxide [intracellular]
   modifiers: pyruvate [intracellular], H+ [intracellular], acetaldehyde [intracellular], carbon dioxide [intracellular]
   rate = intracellular * function_235(Vmax_r_0938, kms_s_0763_br_0938, kms_s_1277r_0938, s_0763_b, s_1277, s_0366, s_0470, Keq_r_0938, kmp_s_0366r_0938, kmp_s_0470r_0938, s_1277, kmI_s_1277mr_0938, intracellular)
   with Vmax_r_0938 = 77.767, kms_s_0763_br_0938 = 0.549, kms_s_1277r_0938 = 0.0605905, Keq_r_0938 = 3.97167, kmp_s_0366r_0938 = 0.120104, kmp_s_0470r_0938 = 1, kmI_s_1277mr_0938 = 2.75
   GENE_ASSOCIATION:(YGR087C or YLR044C or YLR134W)
236. pyruvate dehydrogenase: coenzyme A [intracellular] + NAD(+) [intracellular] + pyruvate [intracellular] <=> acetyl-CoA [intracellular] + carbon dioxide [intracellular] + NADH [intracellular]
   modifiers: acetyl-CoA [intracellular], carbon dioxide [intracellular], coenzyme A [intracellular], NAD(+) [intracellular], NADH [intracellular], pyruvate [intracellular]
   rate = intracellular * function_236(Keq_r_0940, Vmax_r_0940, intracellular, kmp_s_0380r_0940, kmp_s_0470r_0940, kmp_s_1087r_0940, kms_s_0514r_0940, kms_s_1082r_0940, kms_s_1277r_0940, s_0380, s_0470, s_0514, s_1082, s_1087, s_1277)
   with Keq_r_0940 = 1.04749, Vmax_r_0940 = 9.4545, kmp_s_0380r_0940 = 0.549, kmp_s_0470r_0940 = 1, kmp_s_1087r_0940 = 0.0867353, kms_s_0514r_0940 = 0.549, kms_s_1082r_0940 = 1.50326, kms_s_1277r_0940 = 0.0605905
   GENE_ASSOCIATION:(YBR221C and YER178W and YFL018C and YGR193C and YNL071W)
237. pyruvate kinase: ADP [intracellular] + H+ [intracellular] + phosphoenolpyruvate [intracellular] <=> ATP [intracellular] + pyruvate [intracellular]
   modifiers: ADP [intracellular], ATP [intracellular], H+ [intracellular], phosphoenolpyruvate [intracellular], pyruvate [intracellular]
   rate = intracellular * function_237(Keq_r_0941, Vmax_r_0941, intracellular, kmp_s_0446r_0941, kmp_s_1277r_0941, kms_s_0400r_0941, kms_s_0763_br_0941, kms_s_1243r_0941, s_0400, s_0446, s_0763_b, s_1243, s_1277)
   with Keq_r_0941 = 2.8449, Vmax_r_0941 = 146.411, kmp_s_0446r_0941 = 1.09208, kmp_s_1277r_0941 = 0.0605905, kms_s_0400r_0941 = 1.71907, kms_s_0763_br_0941 = 0.549, kms_s_1243r_0941 = 0.0271093
   GENE_ASSOCIATION:(YAL038W or YOR347C)
238. riboflavin synthase: 2-hydroxy-3-oxobutyl phosphate [intracellular] + 5-amino-6-(D-ribitylamino)uracil [intracellular] <=> 6,7-dimethyl-8-(1-D-ribityl)lumazine [intracellular] + phosphate [intracellular] + 2 water [intracellular]
   modifiers: 2-hydroxy-3-oxobutyl phosphate [intracellular], 5-amino-6-(D-ribitylamino)uracil [intracellular], 6,7-dimethyl-8-(1-D-ribityl)lumazine [intracellular], phosphate [intracellular], water [intracellular]
   rate = intracellular * function_238(Keq_r_0948, Vmax_r_0948, intracellular, kmp_s_0335r_0948, kmp_s_1207r_0948, kmp_s_1434_br_0948, kms_s_0163r_0948, kms_s_0320r_0948, s_0163, s_0320, s_0335, s_1207, s_1434_b)
   with Keq_r_0948 = 0.331541, Vmax_r_0948 = 0.0120878, kmp_s_0335r_0948 = 0.549, kmp_s_1207r_0948 = 0.549, kmp_s_1434_br_0948 = 0.549, kms_s_0163r_0948 = 0.549, kms_s_0320r_0948 = 0.549
   GENE_ASSOCIATION:YOL143C
239. riboflavin synthase_2: 2 6,7-dimethyl-8-(1-D-ribityl)lumazine [intracellular] <=> 5-amino-6-(D-ribitylamino)uracil [intracellular] + riboflavin [intracellular]
   modifiers: 5-amino-6-(D-ribitylamino)uracil [intracellular], 6,7-dimethyl-8-(1-D-ribityl)lumazine [intracellular], riboflavin [intracellular]
   rate = intracellular * function_239(Keq_r_0949, Vmax_r_0949, intracellular, kmp_s_0320r_0949, kmp_s_1283r_0949, kms_s_0335r_0949, s_0320, s_0335, s_1283)
   with Keq_r_0949 = 1.1, Vmax_r_0949 = 0.00274998, kmp_s_0320r_0949 = 0.549, kmp_s_1283r_0949 = 0.549, kms_s_0335r_0949 = 0.549
   GENE_ASSOCIATION:YBR256C
240. ribonucleoside-diphosphate reductase: ADP [intracellular] + thioredoxin dithiol [intracellular] <=> dADP [intracellular] + water [intracellular] + thioredoxin disulfide [intracellular]
   modifiers: ADP [intracellular], dADP [intracellular], water [intracellular], thioredoxin disulfide [intracellular], thioredoxin dithiol [intracellular]
   rate = intracellular * function_240(Keq_r_0951, Vmax_r_0951, intracellular, kmp_s_0562r_0951, kmp_s_1434_br_0951, kmp_s_1517r_0951, kms_s_0400r_0951, kms_s_1521r_0951, s_0400, s_0562, s_1434_b, s_1517, s_1521)
   with Keq_r_0951 = 0.192861, Vmax_r_0951 = 0.0120515, kmp_s_0562r_0951 = 0.549, kmp_s_1434_br_0951 = 0.549, kmp_s_1517r_0951 = 0.549, kms_s_0400r_0951 = 1.71907, kms_s_1521r_0951 = 0.549
   GENE_ASSOCIATION:((YER070W and YGR180C and YGR209C) or (YER070W and YGR180C and YLR043C) or (YGR180C and YGR209C and YIL066C) or (YGR180C and YIL066C and YLR043C)) or ((YER070W and YGR209C and YJL026W) or (YER070W and YJL026W and YLR043C) or (YGR209C and YIL066C and YJL026W) or (YIL066C and YJL026W and YLR043C))
241. ribonucleoside-diphosphate reductase (GDP): GDP [intracellular] + thioredoxin dithiol [intracellular] <=> dGDP [intracellular] + water [intracellular] + thioredoxin disulfide [intracellular]
   modifiers: dGDP [intracellular], GDP [intracellular], water [intracellular], thioredoxin disulfide [intracellular], thioredoxin dithiol [intracellular]
   rate = intracellular * function_241(Keq_r_0955, Vmax_r_0955, intracellular, kmp_s_0591r_0955, kmp_s_1434_br_0955, kmp_s_1517r_0955, kms_s_0706r_0955, kms_s_1521r_0955, s_0591, s_0706, s_1434_b, s_1517, s_1521)
   with Keq_r_0955 = 0.6039, Vmax_r_0955 = 0.0163349, kmp_s_0591r_0955 = 0.549, kmp_s_1434_br_0955 = 0.549, kmp_s_1517r_0955 = 0.549, kms_s_0706r_0955 = 0.549, kms_s_1521r_0955 = 0.549
   GENE_ASSOCIATION:((YER070W and YGR209C and YJL026W) or (YER070W and YJL026W and YLR043C)) or ((YER070W and YGR180C and YGR209C) or (YER070W and YGR180C and YLR043C))
242. ribonucleoside-diphosphate reductase (UDP): UDP [intracellular] + thioredoxin dithiol [intracellular] <=> dUDP [intracellular] + water [intracellular] + thioredoxin disulfide [intracellular]
   modifiers: dUDP [intracellular], UDP [intracellular], water [intracellular], thioredoxin disulfide [intracellular], thioredoxin dithiol [intracellular]
   rate = intracellular * function_242(Keq_r_0957, Vmax_r_0957, intracellular, kmp_s_0622r_0957, kmp_s_1434_br_0957, kmp_s_1517r_0957, kms_s_1411r_0957, kms_s_1521r_0957, s_0622, s_1411, s_1434_b, s_1517, s_1521)
   with Keq_r_0957 = 0.6039, Vmax_r_0957 = 0.0404138, kmp_s_0622r_0957 = 0.549, kmp_s_1434_br_0957 = 0.549, kmp_s_1517r_0957 = 0.549, kms_s_1411r_0957 = 0.549, kms_s_1521r_0957 = 0.549
   GENE_ASSOCIATION:((YER070W and YGR209C and YJL026W) or (YER070W and YJL026W and YLR043C)) or ((YER070W and YGR180C and YGR209C) or (YER070W and YGR180C and YLR043C))
243. ribonucleoside-triphosphate reductase (ATP): ATP [intracellular] + thioredoxin dithiol [intracellular] <=> dATP [intracellular] + water [intracellular] + thioredoxin disulfide [intracellular]
   modifiers: ATP [intracellular], dATP [intracellular], water [intracellular], thioredoxin disulfide [intracellular], thioredoxin dithiol [intracellular]
   rate = intracellular * function_243(Keq_r_0959, Vmax_r_0959, intracellular, kmp_s_0566r_0959, kmp_s_1434_br_0959, kmp_s_1517r_0959, kms_s_0446r_0959, kms_s_1521r_0959, s_0446, s_0566, s_1434_b, s_1517, s_1521)
   with Keq_r_0959 = 0.303587, Vmax_r_0959 = 0.0120516, kmp_s_0566r_0959 = 0.549, kmp_s_1434_br_0959 = 0.549, kmp_s_1517r_0959 = 0.549, kms_s_0446r_0959 = 1.09208, kms_s_1521r_0959 = 0.549
   GENE_ASSOCIATION:(YGR209C or YLR043C)
244. ribose-5-phosphate isomerase: D-ribulose 5-phosphate [intracellular] <=> alpha-D-ribose 5-phosphate [intracellular]
   modifiers: alpha-D-ribose 5-phosphate [intracellular], D-ribulose 5-phosphate [intracellular]
   rate = intracellular * function_244(Keq_r_0963, Vmax_r_0963, intracellular, kmp_s_0427r_0963, kms_s_0557r_0963, s_0427, s_0557)
   with Keq_r_0963 = 1.1, Vmax_r_0963 = 0.5544, kmp_s_0427r_0963 = 0.549, kms_s_0557r_0963 = 0.549
   GENE_ASSOCIATION:YOR095C
245. ribulose 5-phosphate 3-epimerase: D-xylulose 5-phosphate [intracellular] <=> D-ribulose 5-phosphate [intracellular]
   modifiers: D-ribulose 5-phosphate [intracellular], D-xylulose 5-phosphate [intracellular]
   rate = intracellular * function_245(Keq_r_0965, Vmax_r_0965, intracellular, kmp_s_0557r_0965, kms_s_0561r_0965, s_0557, s_0561)
   with Keq_r_0965 = 1.1, Vmax_r_0965 = 0.5577, kmp_s_0557r_0965 = 0.549, kms_s_0561r_0965 = 0.549
   GENE_ASSOCIATION:YJL121C
246. S-adenosyl-methionine delta-24-sterol-c-methyltransferase: S-adenosyl-L-methionine [intracellular] + zymosterol [intracellular] <=> fecosterol [intracellular] + H+ [intracellular] + S-adenosyl-L-homocysteine [intracellular]
   modifiers: fecosterol [intracellular], H+ [intracellular], S-adenosyl-L-homocysteine [intracellular], S-adenosyl-L-methionine [intracellular], zymosterol [intracellular]
   rate = intracellular * function_246(Keq_r_0967, Vmax_r_0967, intracellular, kmp_s_0669r_0967, kmp_s_0763_br_0967, kmp_s_1290r_0967, kms_s_1293r_0967, kms_s_1447r_0967, s_0669, s_0763_b, s_1290, s_1293, s_1447)
   with Keq_r_0967 = 0.6039, Vmax_r_0967 = 0.00141569, kmp_s_0669r_0967 = 0.549, kmp_s_0763_br_0967 = 0.549, kmp_s_1290r_0967 = 0.549, kms_s_1293r_0967 = 0.549, kms_s_1447r_0967 = 0.549
   GENE_ASSOCIATION:YML008C
247. saccharopine dehydrogenase (NAD, L-lysine forming): L-saccharopine [intracellular] + NAD(+) [intracellular] + water [intracellular] <=> 2-oxoglutarate [intracellular] + H+ [intracellular] + L-lysine [intracellular] + NADH [intracellular]
   modifiers: 2-oxoglutarate [intracellular], H+ [intracellular], L-lysine [intracellular], L-saccharopine [intracellular], NAD(+) [intracellular], NADH [intracellular], water [intracellular]
   rate = intracellular * function_247(Keq_r_0969, Vmax_r_0969, intracellular, kmp_s_0185r_0969, kmp_s_0763_br_0969, kmp_s_0929r_0969, kmp_s_1087r_0969, kms_s_0942r_0969, kms_s_1082r_0969, kms_s_1434_br_0969, s_0185, s_0763_b, s_0929, s_0942, s_1082, s_1087, s_1434_b)
   with Keq_r_0969 = 0.0348439, Vmax_r_0969 = 3.3649, kmp_s_0185r_0969 = 0.549, kmp_s_0763_br_0969 = 0.549, kmp_s_0929r_0969 = 0.549, kmp_s_1087r_0969 = 0.0867353, kms_s_0942r_0969 = 0.549, kms_s_1082r_0969 = 1.50326, kms_s_1434_br_0969 = 0.549
   GENE_ASSOCIATION:YIR034C
248. saccharopine dehydrogenase (NADP, L-glutamate forming): H+ [intracellular] + L-allysine [intracellular] + L-glutamate [intracellular] + NADPH [intracellular] <=> L-saccharopine [intracellular] + NADP(+) [intracellular] + water [intracellular]
   modifiers: H+ [intracellular], L-allysine [intracellular], L-glutamate [intracellular], L-saccharopine [intracellular], NADP(+) [intracellular], NADPH [intracellular], water [intracellular]
   rate = intracellular * function_248(Keq_r_0970, Vmax_r_0970, intracellular, kmp_s_0942r_0970, kmp_s_1091r_0970, kmp_s_1434_br_0970, kms_s_0763_br_0970, kms_s_0867r_0970, kms_s_0899r_0970, kms_s_1096r_0970, s_0763_b, s_0867, s_0899, s_0942, s_1091, s_1096, s_1434_b)
   with Keq_r_0970 = 2.00364, Vmax_r_0970 = 3.3649, kmp_s_0942r_0970 = 0.549, kmp_s_1091r_0970 = 0.549, kmp_s_1434_br_0970 = 0.549, kms_s_0763_br_0970 = 0.549, kms_s_0867r_0970 = 0.549, kms_s_0899r_0970 = 0.549, kms_s_1096r_0970 = 0.549
   GENE_ASSOCIATION:YNR050C
249. serine C-palmitoyltransferase: L-serine [intracellular] + palmitoyl-CoA [intracellular] <=> 3-dehydrosphinganine [intracellular] + carbon dioxide [intracellular] + coenzyme A [intracellular]
   modifiers: 3-dehydrosphinganine [intracellular], carbon dioxide [intracellular], coenzyme A [intracellular], L-serine [intracellular], palmitoyl-CoA [intracellular]
   rate = intracellular * function_249(Keq_r_0972, Vmax_r_0972, intracellular, kmp_s_0218r_0972, kmp_s_0470r_0972, kmp_s_0514r_0972, kms_s_0943r_0972, kms_s_1187r_0972, s_0218, s_0470, s_0514, s_0943, s_1187)
   with Keq_r_0972 = 1.1, Vmax_r_0972 = 0.00279509, kmp_s_0218r_0972 = 0.549, kmp_s_0470r_0972 = 1, kmp_s_0514r_0972 = 0.549, kms_s_0943r_0972 = 0.549, kms_s_1187r_0972 = 0.549
   GENE_ASSOCIATION:(YDR062W or YMR296C)
250. shikimate dehydrogenase: 3-dehydroshikimate [intracellular] + H+ [intracellular] + NADPH [intracellular] <=> NADP(+) [intracellular] + shikimate [intracellular]
   modifiers: 3-dehydroshikimate [intracellular], H+ [intracellular], NADP(+) [intracellular], NADPH [intracellular], shikimate [intracellular]
   rate = intracellular * function_250(Keq_r_0976, Vmax_r_0976, intracellular, kmp_s_1091r_0976, kmp_s_1306r_0976, kms_s_0217r_0976, kms_s_0763_br_0976, kms_s_1096r_0976, s_0217, s_0763_b, s_1091, s_1096, s_1306)
   with Keq_r_0976 = 2.00364, Vmax_r_0976 = 1.60931, kmp_s_1091r_0976 = 0.549, kmp_s_1306r_0976 = 0.549, kms_s_0217r_0976 = 0.549, kms_s_0763_br_0976 = 0.549, kms_s_1096r_0976 = 0.549
   GENE_ASSOCIATION:YDR127W
251. shikimate kinase: ATP [intracellular] + shikimate [intracellular] <=> 3-phosphoshikimic acid [intracellular] + ADP [intracellular] + H+ [intracellular]
   modifiers: 3-phosphoshikimic acid [intracellular], ADP [intracellular], ATP [intracellular], H+ [intracellular], shikimate [intracellular]
   rate = intracellular * function_251(Keq_r_0977, Vmax_r_0977, intracellular, kmp_s_0267r_0977, kmp_s_0400r_0977, kmp_s_0763_br_0977, kms_s_0446r_0977, kms_s_1306r_0977, s_0267, s_0400, s_0446, s_0763_b, s_1306)
   with Keq_r_0977 = 0.950614, Vmax_r_0977 = 1.60929, kmp_s_0267r_0977 = 0.549, kmp_s_0400r_0977 = 1.71907, kmp_s_0763_br_0977 = 0.549, kms_s_0446r_0977 = 1.09208, kms_s_1306r_0977 = 0.549
   GENE_ASSOCIATION:YDR127W
252. squalene epoxidase (NAD): H+ [intracellular] + NADH [intracellular] + oxygen [intracellular] + squalene [intracellular] <=> (S)-2,3-epoxysqualene [intracellular] + NAD(+) [intracellular] + water [intracellular]
   modifiers: (S)-2,3-epoxysqualene [intracellular], H+ [intracellular], NAD(+) [intracellular], NADH [intracellular], oxygen [intracellular], squalene [intracellular], water [intracellular]
   rate = intracellular * function_252(Keq_r_0991, Vmax_r_0991, intracellular, kmp_s_0040r_0991, kmp_s_1082r_0991, kmp_s_1434_br_0991, kms_s_0763_br_0991, kms_s_1087r_0991, kms_s_1160r_0991, kms_s_1327r_0991, s_0040, s_0763_b, s_1082, s_1087, s_1160, s_1327, s_1434_b)
   with Keq_r_0991 = 34.7263, Vmax_r_0991 = 0.0961402, kmp_s_0040r_0991 = 0.549, kmp_s_1082r_0991 = 1.50326, kmp_s_1434_br_0991 = 0.549, kms_s_0763_br_0991 = 0.549, kms_s_1087r_0991 = 0.0867353, kms_s_1160r_0991 = 0.549, kms_s_1327r_0991 = 0.549
   GENE_ASSOCIATION:((YGR175C and YIL043C and YNL111C) or (YGR175C and YKL150W and YNL111C))
253. squalene synthase: 2 2-trans,6-trans-farnesyl diphosphate [intracellular] + H+ [intracellular] + NADPH [intracellular] <=> 2 diphosphate [intracellular] + NADP(+) [intracellular] + squalene [intracellular]
   modifiers: 2-trans,6-trans-farnesyl diphosphate [intracellular], diphosphate [intracellular], H+ [intracellular], NADP(+) [intracellular], NADPH [intracellular], squalene [intracellular]
   rate = intracellular * function_253(Keq_r_0993, Vmax_r_0993, intracellular, kmp_s_0605r_0993, kmp_s_1091r_0993, kmp_s_1327r_0993, kms_s_0195r_0993, kms_s_0763_br_0993, kms_s_1096r_0993, s_0195, s_0605, s_0763_b, s_1091, s_1096, s_1327)
   with Keq_r_0993 = 1.1, Vmax_r_0993 = 0.0627, kmp_s_0605r_0993 = 0.549, kmp_s_1091r_0993 = 0.549, kmp_s_1327r_0993 = 0.549, kms_s_0195r_0993 = 0.549, kms_s_0763_br_0993 = 0.549, kms_s_1096r_0993 = 0.549
   GENE_ASSOCIATION:YHR190W
254. steryl ester hydrolase: ergosterol [intracellular] + fatty acid [intracellular] <=> ergosterol ester [intracellular] + water [intracellular]
   modifiers: ergosterol [intracellular], ergosterol ester [intracellular], fatty acid [intracellular], water [intracellular]
   rate = intracellular * function_254(Keq_r_0995, Vmax_r_0995, intracellular, kmp_s_0641r_0995, kmp_s_1434_br_0995, kms_s_0635r_0995, kms_s_0663r_0995, s_0635, s_0641, s_0663, s_1434_b)
   with Keq_r_0995 = 1.1, Vmax_r_0995 = 0.0034727, kmp_s_0641r_0995 = 0.549, kmp_s_1434_br_0995 = 0.549, kms_s_0635r_0995 = 0.549, kms_s_0663r_0995 = 0.549
   GENE_ASSOCIATION:(YKL140W or YLL012W) or YLR020C
255. succinate-CoA ligase (ADP-forming): ATP [intracellular] + coenzyme A [intracellular] + succinate(2-) [intracellular] <=> ADP [intracellular] + phosphate [intracellular] + succinyl-CoA [intracellular]
   modifiers: ADP [intracellular], ATP [intracellular], coenzyme A [intracellular], phosphate [intracellular], succinate(2-) [intracellular], succinyl-CoA [intracellular]
   rate = intracellular * function_255(Keq_r_1003, Vmax_r_1003, intracellular, kmp_s_0400r_1003, kmp_s_1207r_1003, kmp_s_1342r_1003, kms_s_0446r_1003, kms_s_0514r_1003, kms_s_1338r_1003, s_0400, s_0446, s_0514, s_1207, s_1338, s_1342)
   with Keq_r_1003 = 1.73154, Vmax_r_1003 = 0.13134, kmp_s_0400r_1003 = 1.71907, kmp_s_1207r_1003 = 0.549, kmp_s_1342r_1003 = 0.549, kms_s_0446r_1003 = 1.09208, kms_s_0514r_1003 = 0.549, kms_s_1338r_1003 = 0.549
   GENE_ASSOCIATION:(YGR244C and YOR142W)
256. sulfate adenylyltransferase (ADP): ADP [intracellular] + H+ [intracellular] + sulphate [intracellular] <=> 5'-adenylyl sulfate [intracellular] + phosphate [intracellular]
   modifiers: 5'-adenylyl sulfate [intracellular], ADP [intracellular], H+ [intracellular], phosphate [intracellular], sulphate [intracellular]
   rate = intracellular * function_256(Keq_r_1007, Vmax_r_1007, intracellular, kmp_s_0304r_1007, kmp_s_1207r_1007, kms_s_0400r_1007, kms_s_0763_br_1007, kms_s_1347r_1007, s_0304, s_0400, s_0763_b, s_1207, s_1347)
   with Keq_r_1007 = 0.639881, Vmax_r_1007 = 0.624362, kmp_s_0304r_1007 = 0.549, kmp_s_1207r_1007 = 0.549, kms_s_0400r_1007 = 1.71907, kms_s_0763_br_1007 = 0.549, kms_s_1347r_1007 = 0.549
   GENE_ASSOCIATION:YCL050C
257. sulfite reductase (NADPH2): 5 H+ [intracellular] + 3 NADPH [intracellular] + sulphite [intracellular] <=> hydrogen sulfide [intracellular] + 3 NADP(+) [intracellular] + 3 water [intracellular]
   modifiers: H+ [intracellular], hydrogen sulfide [intracellular], NADP(+) [intracellular], NADPH [intracellular], sulphite [intracellular], water [intracellular]
   rate = intracellular * function_257(Keq_r_1008, Vmax_r_1008, intracellular, kmp_s_0805r_1008, kmp_s_1091r_1008, kmp_s_1434_br_1008, kms_s_0763_br_1008, kms_s_1096r_1008, kms_s_1349r_1008, s_0763_b, s_0805, s_1091, s_1096, s_1349, s_1434_b)
   with Keq_r_1008 = 3.64962, Vmax_r_1008 = 0.851402, kmp_s_0805r_1008 = 0.549, kmp_s_1091r_1008 = 0.549, kmp_s_1434_br_1008 = 0.549, kms_s_0763_br_1008 = 0.549, kms_s_1096r_1008 = 0.549, kms_s_1349r_1008 = 0.549
   GENE_ASSOCIATION:(YFR030W or YJR137C)
258. thioredoxin reductase (NADPH): H+ [intracellular] + NADPH [intracellular] + thioredoxin disulfide [intracellular] <=> NADP(+) [intracellular] + thioredoxin dithiol [intracellular]
   modifiers: H+ [intracellular], NADP(+) [intracellular], NADPH [intracellular], thioredoxin disulfide [intracellular], thioredoxin dithiol [intracellular]
   rate = intracellular * function_258(Keq_r_1024, Vmax_r_1024, intracellular, kmp_s_1091r_1024, kmp_s_1521r_1024, kms_s_0763_br_1024, kms_s_1096r_1024, kms_s_1517r_1024, s_0763_b, s_1091, s_1096, s_1517, s_1521)
   with Keq_r_1024 = 2.00364, Vmax_r_1024 = 0.705433, kmp_s_1091r_1024 = 0.549, kmp_s_1521r_1024 = 0.549, kms_s_0763_br_1024 = 0.549, kms_s_1096r_1024 = 0.549, kms_s_1517r_1024 = 0.549
   GENE_ASSOCIATION:(YDR353W or (YDR353W and YGR209C) or (YDR353W and YLR043C)) or ((YCR083W and YHR106W) or (YCR083W and YPL091W))
259. threonine aldolase: L-threonine [intracellular] <=> acetaldehyde [intracellular] + glycine [intracellular]
   modifiers: acetaldehyde [intracellular], glycine [intracellular], L-threonine [intracellular]
   rate = intracellular * function_259(Keq_r_1026, Vmax_r_1026, intracellular, kmp_s_0366r_1026, kmp_s_0740r_1026, kms_s_0949r_1026, s_0366, s_0740, s_0949)
   with Keq_r_1026 = 0.0725309, Vmax_r_1026 = 3.18448, kmp_s_0366r_1026 = 0.120104, kmp_s_0740r_1026 = 0.549, kms_s_0949r_1026 = 1
   GENE_ASSOCIATION:YEL046C
260. threonine synthase: O-phospho-L-homoserine [intracellular] + water [intracellular] <=> L-threonine [intracellular] + phosphate [intracellular]
   modifiers: L-threonine [intracellular], O-phospho-L-homoserine [intracellular], phosphate [intracellular], water [intracellular]
   rate = intracellular * function_260(Keq_r_1027, Vmax_r_1027, intracellular, kmp_s_0949r_1027, kmp_s_1207r_1027, kms_s_1122r_1027, kms_s_1434_br_1027, s_0949, s_1122, s_1207, s_1434_b)
   with Keq_r_1027 = 2.00364, Vmax_r_1027 = 5.5748, kmp_s_0949r_1027 = 1, kmp_s_1207r_1027 = 0.549, kms_s_1122r_1027 = 0.549, kms_s_1434_br_1027 = 0.549
   GENE_ASSOCIATION:YCR053W

This is Stanford2013 - Kinetic model of yeast metabolic network (regulation) (BioModels BIOMD0000000497).

Organism: Saccharomyces cerevisiae
Publication: PMID 24324546
Annotated as: GO:0008152, GO:1901576

Stanford2013 - Kinetic model of yeast metabolic network (standard)
Large-scale model construction based on a logical layering of data such as reaction fluxes, metabolite concentrations, and kinetic constants. This model is built with regulatory information.
This model is described in the article:
Systematic construction of kinetic models from genome-scale metabolic networks.
Stanford NJ, Lubitz T, Smallbone K, Klipp E, Mendes P, Liebermeister W.
PLoS ONE 2013; 8(11): e79195
Abstract:
The quantitative effects of environmental and genetic perturbations on metabolism can be studied in silico using kinetic models. We present a strategy for large-scale model construction based on a logical layering of data such as reaction fluxes, metabolite concentrations, and kinetic constants. The resulting models contain realistic standard rate laws and plausible parameters, adhere to the laws of thermodynamics, and reproduce a predefined steady state. These features have not been simultaneously achieved by previous workflows. We demonstrate the advantages and limitations of the workflow by translating the yeast consensus metabolic network into a kinetic model. Despite crudely selected data, the model shows realistic control behaviour, a stable dynamic, and realistic response to perturbations in extracellular glucose concentrations. The paper concludes by outlining how new data can continuously be fed into the workflow and how iterative model building can assist in directing experiments. (part 8 of 14)